Organism: Bothrops jararacussu
EC: 3.4.24.-
Specific function: This metalloproteinase displays proteolytic activity on fibrin, fibrinogen, collagen, casein and gelatin. It inhibits ADP- and collagen-induced platelet aggregation and displays a very low edema inducing activity.
Domains: Pep_M12B_propep (PF01562), Reprolysin (PF01421)

Associated metabolites
Fibrin

Gene Ontology
Cellular component: extracellular region
Molecular function: toxin activity; metalloendopeptidase activity; metal ion binding

References
PMID 15134836, PMID 18006118

Protein: Snake venom metalloproteinase BjussuMP-2 (UniProt Q7T1T4, HMDBP13525); also called SVMP, BOJUMET I, BjussuMP-II, Nonhemorrhagic metalloprotease MP-II